Compound: Trigonelloside C
KEGG compound C08917
Also called: Asparasaponin I

[Properties]
  Formula: C51H84O22
  Exact mass: 1048.5454
  Mol weight: 1049.20

[Classification]
  Phytochemical compounds > Terpenoids > Steroids > Furostan
  Glycosides > O-glycosides > Saponins > Steroid

[Cross-references]
  CAS: 60478-69-5
  PubChem: 11109
  ChEBI: 9718
  KNApSAcK: C00003596
  J-GLOBAL: J825.449D
